(5S)-5-(2-methylpropyl)-3-[(2E,6R,8E,10E,12E)-6,8,10,12-tetramethyltetradeca-2,8,10,12-tetraenoyl]-2,5-dihydro-1H-pyrrol-2-one = (3Z)-3-[(2E,6R,8E,10E,12E)-1-hydroxy-6,8,10,12-tetramethyltetradeca-2,8,10,12-tetraen-1-ylidene]-5-(2-methylpropyl)-2,3-dihydro-1H-pyrrol-2-one
Rhea reaction RHEA:67292

Left side:
- (5S)-5-(2-methylpropyl)-3-[(2E,6R,8E,10E,12E)-6,8,10,12-tetramethyltetradeca-2,8,10,12-tetraenoyl]-2,5-dihydro-1H-pyrrol-2-one: CHEBI:169930; formula C26H39NO2, charge 0; SMILES C/C=C(C)/C=C(C)/C=C(\C)C[C@H](C)CC/C=C/C(=O)C1=C[C@H](CC(C)C)NC1=O
Right side:
- (3Z)-3-[(2E,6R,8E,10E,12E)-1-hydroxy-6,8,10,12-tetramethyltetradeca-2,8,10,12-tetraen-1-ylidene]-5-(2-methylpropyl)-2,3-dihydro-1H-pyrrol-2-one: CHEBI:169931; formula C26H39NO2, charge 0; SMILES C/C=C(C)/C=C(C)/C=C(\C)C[C@H](C)CC/C=C/C(O)=C1\C=C(CC(C)C)NC1=O
Reaction SMILES (left to right): C/C=C(C)/C=C(C)/C=C(\C)C[C@H](C)CC/C=C/C(=O)C1=C[C@H](CC(C)C)NC1=O>>C/C=C(C)/C=C(C)/C=C(\C)C[C@H](C)CC/C=C/C(O)=C1\C=C(CC(C)C)NC1=O
Status: approved, chemically balanced.
Comment: This reaction can occur spontaneously.

Literature: PMID:27960349
